Pathway figure: Apoptosis signaling pathway
Paper: A network pharmacology approach to determine the underlying mechanisms of action of Yishen Tongluo formula for the treatment of oligoasthenozoospermia. Yangdi Chen, et al. PLoS One. 2021;16(6):e0252906. PMC8216565, F10
Possible Homo sapiens genes, matched automatically to the figure's text: FADD, DAXX, AIP, ATF4, PRY, MAPDA, GEM, CASP2, CAD, ATM, APP, AGA, HRX
Possible Mus musculus genes, matched automatically to the figure's text: Hk, Fadd, Daxx, Aip, Ng, dm, Atf4, Mapda, Gem, Casp2, Mch, Cad, Atm, tp, App, Aga, tu, pl

Caption: The red rectangle represents the targets related to the core component-target-pathway network.
